MtmGIII, Glycosyltransferase (MITE MITE0000019; uniprot Q194P9, genpept CAK50789.1)

Organism: Streptomyces argillaceus
Cluster: mithramycin (MIBiG BGC0000247)

Reaction 1: glycosylation
  CO[C@@H]1C(O)=C(C(C)=O)C(=O)[C@@]2(OC3CC(O)C(O)C(C)O3)C(=O)c3c(cc4cc(O)cc(O)c4c3O)CC12 => CO[C@@H]1C(O)=C(C(C)=O)C(=O)[C@@]2(OC3CC(OC4CC(O)C(O)C(C)O4)C(O)C(C)O3)C(=O)c3c(cc4cc(O)cc(O)c4c3O)CC12 [intermediate]
  reaction SMARTS: [#6:1]-[#8:2]\[#6@:3]1-[#6:39]2-[#6@@:12](-[#6:23](-[#6:25]3:[#6:36](-[#8:37]):[#6:35]4:[#6:28](:[#6:29]:[#6:30](:[#6:32]:[#6:33]:4-[#8:34])-[#8:31]):[#6:27]:[#6:26]:3-[#6:38]-2)=[#8:24])(\[#8:13]-[#6:14]2-[#8:22]-[#6:20](-[#6:21])-[#6:18](-[#8:19])-[#6:16](-[#8:17])-[#6:15]-2)-[#6:10](=[#8:11])-[#6:6](-[#6:7](=[#8:9])-[#6:8])=[#6:4]-1-[#8:5]>>[#6:1]-[#8:2]\[#6@:3]1-[#6:39]2-[#6@@:12](-[#6:23](-[#6:25]3:[#6:36](-[#8:37]):[#6:35]4:[#6:28](:[#6:29]:[#6:30](:[#6:32]:[#6:33]:4-[#8:34])-[#8:31]):[#6:27]:[#6:26]:3-[#6:38]-2)=[#8:24])(\[#8:13]-[#6:14]2-[#8:22]-[#6:20](-[#6:21])-[#6:18](-[#8:19])-[#6:16](-[#8:17]-[#6]3-[#8]-[#6](-[#6])-[#6](-[#8])-[#6](-[#8])-[#6]-3)-[#6:15]-2)-[#6:10](=[#8:11])-[#6:6](-[#6:7](=[#8:9])-[#6:8])=[#6:4]-1-[#8:5]
  evidence: Knock-out studies; doi:10.1007/pl00008667

References: doi:10.1007/pl00008667